Regulated entity: PCDHGA5
Type: protein
Organism: Homo sapiens
Identifier: Q9Y5G8
Protein name: Protocadherin gamma-A5

Curated causal relations that act on it:
1. PCDHA10 (Protocadherin alpha-10) up-regulates the activity of PCDHGA5 by binding.
  Evidence (PMID 16697637; Homo sapiens, central nervous system): The clustered protocadherins comprise the largest subfamily of the cadherin superfamily and are predominantly expressed in the nervous system. Pcdh-alpha proteins interact with beta1-integrin to promote cell adhesion. They also form oligomers with Pcdh-gamma proteins at the same membrane sites.
2. PCDHA2 (Protocadherin alpha-2) up-regulates the activity of PCDHGA5 by binding.
  Evidence (PMID 16697637; Homo sapiens, central nervous system): The clustered protocadherins comprise the largest subfamily of the cadherin superfamily and are predominantly expressed in the nervous system. Pcdh-alpha proteins interact with beta1-integrin to promote cell adhesion. They also form oligomers with Pcdh-gamma proteins at the same membrane sites.